# NsrR regulon

Organism: Shewanella piezotolerans WP3
Source: RegPrecise 3
Regulator type: Transcription factor
Regulation mode: repressor
Size: 5 genes in 3 operons
Method: comparative genomics reconstruction; positions are relative to the first gene's start codon

Regulated operons:
Operon nnrS2-nrfA
  Site: AggTaCATtaAAaATaCcTGT at -39 (score 4.2)
  nnrS2 (swp_3404): NnrS protein involved in response to NO
  nrfA (swp_3403): Nitrite reductase, cytochrome c(552)
Operon hcp-hcr
  Site: AGATGCAAATTATATGCATGT at 41 (score 5.9)
  hcp (swp_3762): Hydroxylamine reductase (EC 1.7.-.-)
  hcr (swp_3761): NADH oxidoreductase hcr (EC 1.-.-.-)
Operon dnrN
  Site: AGATGCAAATAATATACTTGT at -46 (score 5.1)
  dnrN (swp_0412): Nitric oxide-dependent regulator DnrN or NorA

Biological process: Nitrosative stress response
Effector: Nitric oxide
Regulator family: Rrf2
Regulator locus tag: swp_0072
Regulog: NsrR - Shewanellaceae
